Organism: Homo sapiens

Steps (the source gives no order):

Step 1: FLIP(L) and procaspase-8 form heterodimer
Inputs: DISC:procaspase-8 [plasma membrane] + CFLAR(1-376) [cytosol]
Outputs: DISC:procaspase-8:FLIP(L) [plasma membrane]
The balance between caspase-dependent apoptosis and RIPK-dependent necroptosis was found to depend on the levels of caspase-8 (CASP8) and cellular FADD-like interleukin-1 beta converting enzyme (FLICE)-inhibitory protein (cFLIP, encoded by the CFLAR gene) (Feoktistova M et al. 2011; Hughes MA et al. 2016; reviewed in Tummers B & Green DR 2017). cFLIP exists in two main isoforms: long FLIP(L) and short FLIP(S) forms. Both FLIP(L) and FLIP(S) form heterodimers with procaspase-8, however they differentially regulate CASP8 activation (Feoktistova M et al. 2011; Dillon CP et al. 2012). The pseudoprotease FLIP(L) interacts with procaspase-8 through both death effector domains (DED) and caspase-like domain (CLD) that lacks catalytic activity due to absence of a cysteine residue in FLIP(L). The procaspase-8 catalytic domain prefers heterodimerization with the CLD of FLIP(L) over homodimerization with catalytic domains of other procaspase-8 molecules (Boatright KM et al. 2004; Yu JW et al. 2009). Heterodimerization to FLIP(L) rearranges the catalytic site of procaspase-8, producing a conformation that renders the heterodimer highly active even in the absence of proteolytic processing of either caspase-8 or cFLIPL (Micheau O et al. 2002; Yu JW et al. 2009; reviewed in Tummers B & Green DR 2017). The regulatory function of FLIP(L) has been found to differ depending on its expression levels. FLIP(L) was shown to inhibit death receptor (DR)-mediated apoptosis only when expressed at high levels, while low cell levels of FLIP(L) enhanced DR signaling to apoptosis (Boatright KM et al. 2004; Okano H et al. 2003; Yerbes R et al. 2011; Hughes MA et al. 2016). When FLIP(L) is expressed at high levels, the enzymatic activity of the FLIP(L):CASP8 heterodimer with procaspase-8 being an active unit is insufficient to generate active CASP8 heterotetramers for the apoptosis induction in mammalian cells. In contrary, the residual catalytic activity of FLIP(L):CASP8 is sufficient for RIPK1/RIPK3 cleavage, which inhibited the necroptotic cell death mode (Feoktistova M et al. 2011; Dillon CP et al. 2012; Oberst A et al. 2011).
Where:
  DISC:procaspase-8 = complex of DISC, CASP8(1-479)
  DISC = any of FASL:FAS Receptor Trimer:FADD, TRADD:TRAF2:RIPK1:FADD, TNFSF10:TNFRSF10A,B:FADD
  FASL:FAS Receptor Trimer:FADD = complex of FASL:FAS Receptor Trimer, 2 FADD
  FASL:FAS Receptor Trimer = complex of 3 FASL:FAS Receptor monomer
  FASL:FAS Receptor monomer = complex of FASLG(1-281), FAS
  TRADD:TRAF2:RIPK1:FADD = complex of TRAF2:TRADD:RIPK1, 2 FADD
  TRAF2:TRADD:RIPK1 = complex of 3 TRAF2, RIPK1, 3 TRADD
  TNFSF10:TNFRSF10A,B:FADD = complex of TNFSF10:TNFRSF10A,B Trimer, 2 FADD
  TNFSF10:TNFRSF10A,B Trimer = complex of 3 TRAIL:DR4,5
  TRAIL:DR4,5 = complex of DR4,DR5, TNFSF10
  DR4,DR5 = any of TNFRSF10A, TNFRSF10B
  DISC:procaspase-8:FLIP(L) = complex of DISC:procaspase-8, CFLAR(1-480)
References, PMID: 11463813, 12861043, 20951169, 9880531, 21368763, 28462525, 15972663, 22675671, 26990987, 21737330, 21235526, 19416807, 15209560, 12215447, 12110583
Follows, from another pathway: FASL:FAS Receptor Trimer:FADD complex binds pro-Caspase-8; TRADD:TRAF2:RIP1:FADD binds pro-caspase 8; TRAIL:TRAIL Receptor Trimer:FADD complex binds procaspase-8

Step 2: FLIP(S) and procaspase-8 form heterodimer
Inputs: DISC:procaspase-8 [plasma membrane] + CLARP2 (CFLAR) [cytosol]
Outputs: DISC:procaspase-8:FLIP(S) [plasma membrane]
The short form of cellular FLIP (FLIP(S) or c-FLIPS) has two death effector domains DEDs, which can bind to FADD and caspase-8 (CASP8). FLIP(S) protects the cells from apoptosis by inhibiting the processing of caspase-8 at the receptor level (Scaffidi C et al. 1999; Micheau O et al 2001).
FLIP(S) is a short-lived protein which is sensitive to ubiquitination and proteasomal degradation (Poukkula M et al. 2005). Protein kinase C (PKC)- mediated phosphorylation of FLIP(S) at Ser193 was shown to prolongs the half-life of FLIP(S) by inhibiting its polyubiquitination (Kaunisto A et al. 2009).
Where:
  DISC:procaspase-8:FLIP(S) = complex of DISC:procaspase-8, CLARP2 (CFLAR)
References, PMID: 11463813, 15886205, 21235526, 9880531, 19343040, 18190721
Follows, from another pathway: FASL:FAS Receptor Trimer:FADD complex binds pro-Caspase-8; TRADD:TRAF2:RIP1:FADD binds pro-caspase 8; TRAIL:TRAIL Receptor Trimer:FADD complex binds procaspase-8

Members (11): CASP8, CFLAR, FADD, FAS, FASLG, RIPK1, TNFRSF10A, TNFRSF10B, TNFSF10, TRADD, TRAF2

Pathway: CASP8 activity is inhibited
Reactome R-HSA-5218900; GO: negative regulation of endopeptidase activity (GO:0010951)

Part of: Regulation of necroptotic cell death

Cell death triggered by extrinsic stimuli via death receptors or toll-like receptors (e.g., TLR3, TLR4) may result in either apoptosis or regulated necrosis (necroptosis) (Holler N et al. 2000; Kalai M et al. 2002; Kaiser WJ and Offermann MK 2005; Yang P et al. 2007). Caspase-8 (CASP8) is a cysteine protease, which functions as a key mediator for determining which form of cell death will occur (Kalai M et al. 2002). The proteolytic activity of a fully processed, heterotetrameric form of CASP8 in human and rodent cells is required for proapoptotic signaling and also for a cleavage of kinases RIPK1 and RIPK3, while at the same time preventing RIPK1/RIPK3-dependent regulated necrosis (Juo P et al. 1998; Lin Y et al. 1999; Holler N et al. 2000; Hopkins-Donaldson S et al. 2000). A blockage of CASP8 activity in the presence of caspase inhibitors such as Z-VAD-FMK (pan-caspase inhibitor), endogenous FLIP(S) or viral FLIP-like protein was found to switch signaling to necrotic cell death (Thome M et al. 1997; Kalai M et al. 2002; Feoktistova M et al. 2011; Sawai H 2013).
References, PMID: 21737330, 17591907, 9740801, 12181749, 23410748, 9087414, 10969767, 10521396, 11101870, 15814722